Category: S28: Lysosomal Pro-Xaa carboxypeptidase
Organism: Homo sapiens
Source: scConnect, family

Members (2):
DPP7, PRCP